SynGO synapse annotation of Dock7
Organism: Mus musculus
Type: Gene Ontology causal activity model
Rationale: Crk-L is a postsynaptic protein which plays a crucial role in NMJ synapse formation concomitantly with CrkI/II, by directly interacting with Dok-7. Fig.3: "Dok-7 tyrosine phosphorylation plays a critical role in AChR clustering" - "(A,B) Overexpression of wild-type Dok-7 stimulated AChR clustering (~50-fold), independently of Agrin. Mutation of either Y396 or Y406 impaired AChR clustering, and mutation of both residues reduced AChR clustering still further". Experimental description: - "Murine Dok-7 (GenBank: BAE96740) cDNA was isolated by PCR from C2 muscle c" --> mouse

Annotated activities:
1. activity of Dock7 [confocal microscopy, knockout: PMID 21041412]
   part of: postsynaptic specialization assembly (occurs in neuromuscular junction) [PMID 21041412]

Gene products: Dock7